RHEA:31779: all-trans-retinyl ester 13-cis isomerohydrolase

Enzyme classification: EC 3.1.1.90, all-trans-retinyl ester 13-cis isomerohydrolase
Equation: an all-trans-retinyl ester + H2O = 13-cis-retinol + a fatty acid + H(+)
Left side:
- an all-trans-retinyl ester [all-trans-retinyl ester]: CHEBI:63410; formula C21H29O2R, charge 0; SMILES *C(=O)OC/C=C(C)/C=C/C=C(C)/C=C/C1=C(C)CCCC1(C)C
- H2O [water]: CHEBI:15377; formula H2O, charge 0; SMILES O
Right side:
- 13-cis-retinol: CHEBI:45479; formula C20H30O, charge 0; SMILES CC1=C(/C=C/C(C)=C/C=C/C(C)=C\CO)C(C)(C)CCC1
- a fatty acid [fatty acid anion]: CHEBI:28868; formula CO2R, charge -1; SMILES *C(=O)[O-]
- H(+) [hydron]: CHEBI:15378; formula H, charge 1; SMILES [H+]
Reaction SMILES (left to right): *C(=O)OC/C=C(C)/C=C/C=C(C)/C=C/C1=C(C)CCCC1(C)C.[H]O[H]>>CC1=C(/C=C/C(C)=C/C=C/C(C)=C\CO)C(C)(C)CCC1.*C(=O)[O-].[H+]
Status: approved, chemically balanced.
Gene Ontology function: GO:0106435 carboxylesterase activity
Cross-references: MetaCyc RXN-12576; KEGG R09826
Specific form of: a carboxylic ester + H2O = an alcohol + a carboxylate + H(+) (RHEA:21164)

Enzymes curated in Swiss-Prot (2 proteins, 1 organisms):
- Danio rerio (Zebrafish) (Brachydanio rerio): rpe65c, Retinal Mueller cells isomerohydrolase (A9C3R8; experimental; PMID:21676174); rpe65b, All-trans-retinyl ester 13-cis isomerohydrolase (A9C3R9; experimental; PMID:21235714)

Literature: PMID:21235714, PMID:21676174
